noroxopluviine (cpd32440) in ModelSEED biochemistry

formula C16H18NO3, charge 1, mass 271.315; SMILES COc1cc2c(cc1O)C[NH+]1CCC3=CCC(=O)[C@@H]2[C@@H]31; InChIKey LIWLTUWHHWEKGM-HZPDHXFCSA-O

MetaCyc CPD-19436

Formed in:
- O2 + 4'-O-Methylnorbelladine + Reduced flavin <=> 2 H2O + H+ + Flavin + noroxopluviine (rxn46057)
Consumed in:
- Donor-H2 + noroxopluviine <=> Acceptor + (1S,15R,16S)-4-methoxy-9-azatetracyclo[7.6.1.02,7.012,16]hexadeca-2,4,6,12-tetraene-5,15-diol (rxn47293)